L-tryptophan degradation via kynurenine pathway in Drosophila mojavensis (Fruit fly)

Class: Amino-acid degradation

Sub-pathway: L-kynurenine from L-tryptophan
Step 1 of 2: Tryptophan 2,3-dioxygenase, gene v, UniProt B4L629, EC 1.13.11.11
  L-tryptophan + O2 = N-formyl-L-kynurenine [RHEA:24536]
  Cofactors: heme
  Function: Heme-dependent dioxygenase that catalyzes the oxidative cleavage of the L-tryptophan (L-Trp) pyrrole ring and converts L-tryptophan to N-formyl-L-kynurenine. Catalyzes the oxidative cleavage of the indole moiety.
  Evidence for the pathway: by sequence model
